Caption: Systematic model showing the operational hierarchy of signaling pathways in wheat leaf cells that counter the effects of drought stress. () Indicating ABA mediated signaling pathway for protein synthesis, () Indicating Ca2+ mediated signaling pathway for protein synthesis, (→) Indicating systematic changes involved in ROS production and scavenging pathway. PUFA, polyunsaturated fatty acids; HPUFA, hydroxy polyunsaturated fatty acids; ROS, reactive oxygen species; Fe-SOD, Fe-superoxide dismutase; CC-GNs, CC type glutaredoxins; TNs, thioredoxins; APX, ascorbate peroxidase; MDAR, monodehydroascorbate reductase; POXN, peroxiredoxin; SnRPKs, SNF1-related protein kinases; MAPK, mitogen-activated protein kinase; RC, regulatory component; PP2Os, Phosphatases type-2C; TFs, transcription factors.
Paper: Redox and Ionic Homeostasis Regulations against Oxidative, Salinity and Drought Stress in Wheat (A Systems Biology Approach). Zahid Hussain Shah, et al. Front Genet. 2017;8:141. PMC5651134, F2
Pathway figure: Systematic model showing the operational hierarchy of signaling pathways in wheat leaf cells that counter the effects of drought stress
